cyanate degradation (CYANCAT-PWY)

Organism: Pseudomonas aeruginosa PAO1
Source: PAMDB

Metabolites
Hydrogen ion; Water; Ammonium; Carbon dioxide; Cyanate; carbamate; Hydrogen carbonate